4-toluenecarboxylate degradation

Source: MetaCyc pathway diagram

Processes:
1. 4-toluenecarboxylate + H+ + NADH + O2 => 4-carboxybenzyl alcohol + NAD+ + H2O
   catalysed by: 4-toluene-sulfonate monooxygenase / 4-toluene-carboxylate monooxygenase (TsaM, TsaB)
2. 4-carboxybenzyl alcohol + NAD+ <=> 4-carboxybenzaldehyde + H+ + NADH
   catalysed by: TsaC
3. H2O + NAD+ + 4-carboxybenzaldehyde <=> terephthalate + NADH + 2 H+
   catalysed by: TsaD

Identifier: 4TOLCARBDEG-PWY
